Organism: Saccharomyces cerevisiae S288C
EC: 6.1.1.10
Location: Cytoplasm
General function: Involved in nucleotide binding
Specific function: ATP + L-methionine + tRNA(Met) = AMP + diphosphate + L-methionyl-tRNA(Met)

Reactions:
Adenosine triphosphate + tRNA(Met) + Selenomethionine => Adenosine monophosphate + Pyrophosphate + Selenomethionyl-tRNA(Met)
L-Methionine + tRNA(Met) + Adenosine triphosphate => Adenosine monophosphate + Pyrophosphate + Met-tRNA(Met)

Pathways:
Selenocompound metabolism (PW002472); Selenocompound metabolism (ec00450)

Metabolites:
Adenosine monophosphate; Adenosine triphosphate; Pyrophosphate; L-Methionine; Selenomethionine

Gene Ontology:
Component: cell part; intracellular part; cytoplasm
Function: purine nucleoside binding; methionine-tRNA ligase activity; adenyl nucleotide binding; adenyl ribonucleotide binding; ATP binding; ligase activity, forming carbon-oxygen bonds; ligase activity, forming aminoacyl-tRNA and related compounds; catalytic activity; aminoacyl-tRNA ligase activity; nucleotide binding; ligase activity; binding; nucleoside binding
Process: translation; methionyl-tRNA aminoacylation; metabolic process; macromolecule metabolic process; cellular macromolecule metabolic process; RNA metabolic process; ncRNA metabolic process; biosynthetic process; tRNA metabolic process; tRNA aminoacylation; tRNA aminoacylation for protein translation; macromolecule biosynthetic process; cellular macromolecule biosynthetic process

References:
PMID 6341994, PMID 3905796, PMID 9090059, PMID 9169869, PMID 6371805, PMID 1915850, PMID 14562106, PMID 18407956

Protein: Methionyl-tRNA synthetase, cytoplasmic (MES1, YGR264C, UniProt P00958); also called Methionine--tRNA ligase, MetRS